OptFlux repository model iYali4: genome-scale metabolic model of Yarrowia lipolytica CLIB122

The model has 1985 reactions, 1683 metabolites and 901 genes. Metabolites by compartment: cytoplasm 575, mitochondrion 283, extracellular 160, peroxisome 125, endoplasmic reticulum membrane 110, endoplasmic reticulum 87, lipid particle 86, Golgi 61, cell envelope 53, mitochondrial membrane 47, nucleus 45, vacuole 18, vacuolar membrane 17, Golgi membrane 16.

Subsystems (reactions, genes):
- Exchange: 151, 1
- Transport, extracellular: 143, 146
- Transport, mitochondrion: 101, 25
- Fatty acid degradation: 95, 18
- Sphingolipid metabolism: 87, 11
- Purine metabolism: 86, 55
- Reactions with no subsystem: 75, 37
- Inositol phosphate metabolism: 64, 27
- Pyrimidine metabolism: 64, 28
- Transport, ER membrane: 54, 0
- Transport, peroxisome: 45, 4
- Glycerophospholipid metabolism: 44, 28
- Steroid biosynthesis: 41, 18
- Transport, ER to Golgi: 40, 0
- Fatty acid elongation: 34, 6
- Fatty acid metabolism: 31, 13
- Terpenoid backbone biosynthesis: 31, 9
- Glycine, serine and threonine metabolism: 30, 23
- Transport, nucleus: 30, 0
- Arginine and proline metabolism: 28, 27
- Transport, lipid particle: 28, 0
- Phenylalanine, tyrosine and tryptophan biosynthesis: 26, 17
- Aminoacyl-tRNA biosynthesis: 26, 26
- Glycolysis/Gluconeogenesis: 25, 34
- Valine, leucine and isoleucine biosynthesis: 24, 13
- Transport, ER membrane to lipid particle: 24, 0
- Transport, vacuole: 22, 9
- Cysteine and methionine metabolism: 21, 20
- Transport, envelope: 21, 0
- Transport, ER: 20, 0
- Glycerolipid metabolism: 19, 26
- Nicotinate and nicotinamide metabolism: 19, 15
- Citrate cycle (TCA cycle): 17, 23
- Fatty acid biosynthesis: 16, 9
- Model specific: 16, 0
- One carbon pool by folate: 14, 10
- Pyruvate metabolism: 13, 15
- Folate biosynthesis: 13, 9
- Porphyrin and chlorophyll metabolism: 13, 14
- Alanine, aspartate and glutamate metabolism: 12, 10
- Pantothenate and CoA biosynthesis: 12, 10
- Pentose phosphate pathway: 12, 11
- Glyoxylate and dicarboxylate metabolism: 12, 17
- Alkane metabolism: 12, 13
- Riboflavin metabolism: 11, 9
- Tryptophan metabolism: 11, 8
- Fructose and mannose metabolism: 11, 10
- Pentose and glucuronate interconversions: 11, 14
- Transport, ER membrane to cell envelope: 11, 0
- Starch and sucrose metabolism: 10, 21
- Histidine metabolism: 10, 8
- Ubiquinone and other terpenoid-quinone biosynthesis: 10, 10
- Oxidative phosphorylation: 10, 42
- Amino sugar and nucleotide sugar metabolism: 10, 16
- Lysine biosynthesis: 9, 10
- Glutathione metabolism: 9, 10
- Thiamine metabolism: 9, 4
- Transport, mitochondrial membrane: 9, 0
- Sulfur metabolism: 7, 8
- Glycosylphosphatidylinositol (GPI)-anchor biosynthesis: 7, 9
- Transport, vacuolar membrane: 7, 0
- Transport, ER membrane to vacuolar membrane: 7, 0
- Vitamin B6 metabolism: 6, 3
- Galactose metabolism: 6, 5
- Arachidonic acid metabolism: 6, 1
- Transport, Golgi membrane: 6, 0
- Transport, mitochondrion to mitochondrial membrane: 6, 0
- Valine, leucine and isoleucine degradation: 6, 6
- N-Glycan biosynthesis: 5, 10
- Transport, Golgi: 5, 0
- Transport, ER membrane to Golgi membrane: 5, 0
- Biotin metabolism: 4, 3
- Synthesis and degradation of ketone bodies: 4, 3
- Transport, ER to ER membrane: 4, 0
- Transport, ER membrane to mitochondrial membrane: 4, 0
- Propanoate metabolism: 3, 5
- Butanoate metabolism: 3, 3
- beta-Alanine metabolism: 3, 7
- Methane metabolism: 3, 12
- Thioredoxin: 3, 5
- Nitrogen metabolism: 3, 0
- Exchange and demand reactions: 3, 0
- Lysine degradation: 3, 3
- ATPase: 2, 14
- Fatty acid desaturation: 2, 1
- Maintenance: 1, 1
- Diphtamide biosynthesis: 1, 1
- C5-branched dibasic acid metabolism: 1, 2
- Cysteine and methionine metabolism, one carbon pool by folate: 1, 1
- Phenylalanine metabolism: 1, 3
- Carbon metabolism: 1, 1
- Taurine and hypotaurine metabolism: 1, 1
- Polyprenyl biosynthesis: 1, 1
- Transport, golgi: 1, 1
- Transport, ER membrane to nucleus: 1, 0

Biomass reaction yeast 5 biomass pseudoreaction: 59.3 H2O_H2O + 0.268 L-glutamate_C5H9NO4 + 0.05 L-methionine_C5H11NO2S + 0.051 AMP_C10H14N5O7P + 0.00359 dAMP_C10H14N5O6P + 0.051 GMP_C10H14N5O8P + 0.05 CMP_C9H14N3O8P + 0.357 L-alanine_C3H7NO2 + 0.268 L-glutamine_C5H10N2O3 + 59.3 ATP_C10H16N5O13P3 + 0.067 UMP_C9H13N2O9P + 0.172 L-aspartate_C4H7NO4 + 0.325 L-glycine_C2H5NO2 + 0.0234 trehalose_C12H22O11 + 0.136 L-arginine_C6H14N4O2 + 0.172 L-asparagine_C4H8N2O3 + 0.254 L-serine_C3H7NO3 + 0.0429 L-cysteine_C3H7NO2S + 0.00243 dCMP_C9H14N3O7P + 0.00243 dGMP_C10H14N5O7P + 0.00359 dTMP_C10H15N2O8P + 0.519 glycogen + 0.075 L-histidine_C6H9N3O2 + 0.172 L-isoleucine_C6H13NO2 + 0.129 L-proline_C5H9NO2 + 0.197 L-threonine_C4H9NO3 + 0.028 L-tryptophan_C11H12N2O2 + 0.25 L-leucine_C6H13NO2 + 0.239 L-lysine_C6H14N2O2 + 0.114 L-phenylalanine_C9H11NO2 + 0.0009 riboflavin_C17H20N4O6 + 0.02 sulphate_H2O4S + 0.0965 L-tyrosine_C9H11NO3 + 0.257 L-valine_C5H11NO2 + 1.14 (1-3)-beta-D-glucan + 0.821 mannan + lipid => 58.7 H+_p+1 + 59.3 phosphate_H3O4P + 59.3 ADP_C10H15N5O10P2 + biomass

Biomass reaction yeast 6 biomass pseudoreaction: 1.1348 (1-6)-beta-D-glucan [cell envelope] + 59.276 H2O_H2O [cytoplasm] + 0.046 AMP_C10H14N5O7P [cytoplasm] + 0.0036 dAMP_C10H14N5O6P [cytoplasm] + 0.046 GMP_C10H14N5O8P [cytoplasm] + 0.0447 CMP_C9H14N3O8P [cytoplasm] + 59.276 ATP_C10H16N5O13P3 [cytoplasm] + 0.0599 UMP_C9H13N2O9P [cytoplasm] + 0.4588 Ala-tRNA(Ala)_C13H22NO11PR2(C5H8O6PR)n [cytoplasm] + 0.0234 trehalose_C12H22O11 [cytoplasm] + 0.1607 Arg-tRNA(Arg)_C21H33N9O11PR(C5H8O6PR)n [cytoplasm] + 0.1017 Asn-tRNA(Asn)_C14H23N2O12PR2(C5H8O6PR)n [cytoplasm] + 0.2975 Asp-tRNA(Asp)_C14H22NO13PR2(C5H8O6PR)n [cytoplasm] + 0.0066 Cys-tRNA(Cys)_C18H26N6O11PSR(C5H8O6PR)n [cytoplasm] + 0.0024 dCMP_C9H14N3O7P [cytoplasm] + 0.0024 dGMP_C10H14N5O7P [cytoplasm] + 0.0036 dTMP_C10H15N2O8P [cytoplasm] + 0.5185 glycogen [cytoplasm] + 0.1054 Gln-tRNA(Gln)_C20H29N7O12PR(C5H8O6PR)n [cytoplasm] + 0.3018 Glu-tRNA(Glu)_C20H28N6O13PR(C5H8O6PR)n [cytoplasm] + 0.2904 Gly-tRNA(Gly)_C12H20NO11PR2(C5H8O6PR)n [cytoplasm] + 0.0663 His-tRNA(His)_C16H24N3O11PR2(C5H8O6PR)n [cytoplasm] + 0.1927 Ile-tRNA(Ile)_C21H32N6O11PR(C5H8O6PR)n [cytoplasm] + 0.2964 Leu-tRNA(Leu)_C21H32N6O11PR(C5H8O6PR)n [cytoplasm] + 0.2862 Lys-tRNA(Lys) [cytoplasm] + 0.0507 Met-tRNA(Met)_C20H30N6O11PSR(C5H8O6PR)n [cytoplasm] + 0.1339 Phe-tRNA(Phe)_C19H26NO11PR2(C5H8O6PR)n [cytoplasm] + 0.1647 Pro-tRNA(Pro)_RC5H8NO [cytoplasm] + 0.00099 riboflavin_C17H20N4O6 [cytoplasm] + 0.1854 Ser-tRNA(Ser)_C13H22NO12PR2(C5H8O6PR)n [cytoplasm] + 0.02 sulphate_H2O4S [cytoplasm] + 0.1914 Thr-tRNA(Thr)_C14H24NO12PR2(C5H8O6PR)n [cytoplasm] + 0.0284 Trp-tRNA(Trp)_C26H31N7O11PR(C5H8O6PR)n [cytoplasm] + 0.102 Tyr-tRNA(Tyr)_RC9H10NO2 [cytoplasm] + 0.2646 Val-tRNA(Val)_C20H30N6O11PR(C5H8O6PR)n [cytoplasm] + 1.1348 (1-3)-beta-D-glucan [cytoplasm] + 0.8079 mannan [cytoplasm] + lipid [cytoplasm] => 59.305 H+_p+1 [cytoplasm] + 58.7 phosphate_H3O4P [cytoplasm] + 59.276 ADP_C10H15N5O10P2 [cytoplasm] + 0.4588 tRNA(Ala) [cytoplasm] + 0.1607 tRNA(Arg) [cytoplasm] + 0.1017 tRNA(Asn) [cytoplasm] + 0.2975 tRNA(Asp) [cytoplasm] + 0.0066 tRNA(Cys) [cytoplasm] + 0.1054 tRNA(Gln) [cytoplasm] + 0.3018 tRNA(Glu) [cytoplasm] + 0.2904 tRNA(Gly) [cytoplasm] + 0.0663 tRNA(His) [cytoplasm] + 0.1927 tRNA(Ile) [cytoplasm] + 0.2964 tRNA(Leu) [cytoplasm] + 0.2862 tRNA(Lys) [cytoplasm] + 0.0507 tRNA(Met) [cytoplasm] + 0.1339 tRNA(Phe) [cytoplasm] + 0.1647 tRNA(Pro) [cytoplasm] + 0.1854 tRNA(Ser) [cytoplasm] + 0.1914 tRNA(Thr) [cytoplasm] + 0.0284 tRNA(Trp) [cytoplasm] + 0.102 tRNA(Tyr) [cytoplasm] + 0.2646 tRNA(Val) [cytoplasm] + biomass [cytoplasm]